Compound: Anthrafravic acid
KEGG compound C14267
Also called: Anthraflavin; 2,6-Dihydroxyanthraquinone

Properties:
- Formula: C14H8O4
- Exact mass: 240.0423
- Mol weight: 240.21

Cross-references:
- CAS: 84-60-6
- PubChem: 17395267
- ChEBI: 34250
- J-GLOBAL: J55.275E
